Leukocyte transendothelial migration
Signed signalling graph, receptors to effectors. Organism: Homo sapiens.

MSN ICAM1 (any of MSN, EZR, ICAM1) activates (+) RHOA; PLCG1; ACTB
CXCR4 GNAI1 (any of CXCR4, GNAI1, GNAI2, GNAI3) activates (+) RAPGEF3; PTK2B; PIK3R5
PIK3R5 (any of PIK3R5, PIK3CA, PIK3CB, PIK3CD, PIK3CG, PIK3R1, PIK3R2, PIK3R3) activates (+) ITK
ITK (any of ITK, TXK) activates (+) VAV3
RAPGEF3 (any of RAPGEF3, RAPGEF4) activates (+) RAP1A RASSF5
RAP1A RASSF5 (any of RAP1A, RAP1B, RASSF5) activates (+) THY1 ITGAM ITGB2; VCAM1 ITGB1 ITGA4; ICAM1 ITGAL ITGB2
ICAM1 ITGAL ITGB2 activates (+) RHOA; VAV3; PTK2B; PLCG1
PLCG1 (any of PLCG1, PLCG2) activates (+) PRKCA
PRKCA (any of PRKCA, PRKCB, PRKCG) activates (+) BCAR1; PTK2; PXN
VAV3 (any of VAV3, VAV1, VAV2) activates (+) RHOA
RHOA activates (+) ROCK1
ROCK1 (any of ROCK1, ROCK2) activates (+) MYL12B
VCAM1 ITGB1 ITGA4 activates (+) PIK3R5; CYBB CYBA NCF2 NCF1 NCF4
THY1 ITGAM ITGB2 inhibits (-) ARHGAP35
ARHGAP35 (any of ARHGAP35, ARHGAP5) inhibits (-) RHOA
VCAM1 MSN (any of VCAM1, MSN, EZR) activates (+) PIK3R5; CYBB CYBA NCF2 NCF1 NCF4; ACTB
PIK3R5 (any of PIK3R5, PIK3CA, PIK3CB, PIK3CD, PIK3CG, PIK3R1, PIK3R2, PIK3R3) activates (+) RAC1
RAC1 activates (+) CYBB CYBA NCF2 NCF1 NCF4
CYBB CYBA NCF2 NCF1 NCF4 (any of CYBB, NOX1, NOX3, CYBA, NCF2, NCF1, NCF4) activates (+) MMP2; MAPK14
MAPK14 (any of MAPK14, MAPK11, MAPK13, MAPK12) activates (+) Stress response
MMP2 (any of MMP2, MMP9) activates (+) Collagen degradation
MLLT4 RAP1A (any of AFDN, RAP1A, RAP1B) inhibits (-) SIPA1; RHOA
RHOA activates (+) BCAR1; ROCK1; PTK2; PXN
PXN activates (+) Cell adhesion
PTK2 activates (+) Angiogenesis
MYL12B (any of MYL12B, MYL9, MYL12A, MYL11, MYL2, MYL5, MYL7, MYL10) activates (+) ACTB CTNNA1 CTNNB1
ACTB CTNNA1 CTNNB1 (any of ACTB, ACTG1, CTNNA1, CTNNA2, CTNNA3, CTNNB1) activates (+) Cell adhesion
BCAR1 activates (+) Cell adhesion
CDH5 CTNNB1 activates (+) CDH5
CDH5 CTNND1 activates (+) CDH5
CDH5 activates (+) Cell adhesion
CXCL12 CXCR4 activates (+) PTK2B
PTK2B activates (+) VAV3
VAV3 (any of VAV3, VAV1, VAV2) activates (+) RAC1; RAC2; CDC42
CDC42 activates (+) Neurogenesis
PECAM1 CTNNB1 activates (+) PECAM1
PECAM1 activates (+) Cell adhesion

Genes (82): ACTB, ACTG1, AFDN, ARHGAP35, ARHGAP5, BCAR1, CDC42, CDH5, CTNNA1, CTNNA2, CTNNA3, CTNNB1, CTNND1, CXCL12, CXCR4, CYBA, CYBB, EZR, GNAI1, GNAI2, GNAI3, ICAM1, ITGA4, ITGAL, ITGAM, ITGB1, ITGB2, ITK, MAPK11, MAPK12, MAPK13, MAPK14, MMP2, MMP9, MSN, MYL10, MYL11, MYL12A, MYL12B, MYL2, MYL5, MYL7, MYL9, NCF1, NCF2, NCF4, NOX1, NOX3, PECAM1, PIK3CA, PIK3CB, PIK3CD, PIK3CG, PIK3R1, PIK3R2, PIK3R3, PIK3R5, PLCG1, PLCG2, PRKCA, PRKCB, PRKCG, PTK2, PTK2B, PXN, RAC1, RAC2, RAP1A, RAP1B, RAPGEF3, RAPGEF4, RASSF5, RHOA, ROCK1, ROCK2, SIPA1, THY1, TXK, VAV1, VAV2, VAV3, VCAM1